Protein: Pth1r (parathyroid hormone 1 receptor)
Species: Rattus norvegicus
Database: PhosphoSitePlus regulatory sites
Protein type: GPCR, family 2; Membrane protein, integral; Membrane protein, multi-pass; Receptor, GPCR
UniProt: P25961

Modified sites with a known effect (6):
- S491 phosphorylation: KRKARSGsSSYSYGP | function: receptor internalization, altered; activity, inhibited | PMID 11773434; 18577695
- S492 phosphorylation: RKARSGSsSYSYGPM | function: receptor internalization, altered; activity, inhibited | PMID 11773434; 18577695
- S493 phosphorylation: KARSGSSsYSYGPMV | function: receptor internalization, altered; activity, inhibited | PMID 11773434; 18577695
- S495 phosphorylation: RSGSSSYsYGPMVSH | function: receptor internalization, altered | PMID 11773434
- S501 phosphorylation: YSYGPMVsHTSVTNV | function: receptor internalization, altered; activity, inhibited | PMID 11773434; 18577695
- S504 phosphorylation: GPMVSHTsVTNVGPR | function: receptor internalization, altered; activity, inhibited | PMID 11773434; 18577695
